L-threonine biosynthesis in Herminiimonas arsenicoxydans

Class: Amino-acid biosynthesis

Sub-pathway: L-threonine from L-aspartate
Step 4 of 5: Homoserine kinase, gene thrB (HEAR0267), UniProt A4G1V8, EC 2.7.1.39
  L-homoserine + ATP = O-phospho-L-homoserine + ADP + H(+) [RHEA:13985]
  Evidence for the pathway: by sequence model
